Relations of Homo sapiens DIO1 in HumanCyc, through Pathway Commons
Pathway Commons derived these pairs by rule from the database's reactions. Any PMIDs belong to those reactions, and may not test the pair.

DIO1 catalyses a step that follows the step catalysed by ACOX2 [PMID 8387517]; AKR1D1; AOX1; BZW1; CHDH [PMID 23906661]; COX15 [PMID 12474143]; D2HGDH [PMID 15070399]; GTPBP3 [PMID 12011058, 12370316]; HAO1; L2HGDH; MTO1 [PMID 12011058, 12370316]; RETSAT.
DIO1 catalyses a step that precedes the step catalysed by ACOX2 [PMID 8387517]; AKR1D1; AOX1; BZW1; CHDH [PMID 23906661]; COX15 [PMID 12474143]; D2HGDH [PMID 15070399]; GTPBP3 [PMID 12011058, 12370316]; HAO1; L2HGDH; MTO1 [PMID 12011058, 12370316]; RETSAT; TPO.